3',5'-cyclic AMP(1-) (Homo sapiens): relations recorded in HumanCyc
Pathway Commons derived these pairs by rule from the database's reactions. Any PMIDs belong to those reactions, and may not test the pair.

3',5'-cyclic AMP(1-) is produced from ATP(4-) [PMID 1427768, 1677768, 2001286, 2114169, 3104109, 6328915 and 33 more].